Regulon: sigA regulon (part 2 of 2)
Species: Bacillus subtilis subsp. subtilis str. 168
Database: Abasy Atlas
Regulator gene: BSU25200, RNA polymerase major sigma-43 factor (sigma-A)

- ctaA (BSU14870), heme A synthase: weak evidence
- ccdB (BSU17940), putative response regulator (CheY homolog): weak evidence
- clpP (BSU34540), ATP-dependent Clp protease proteolytic subunit: weak evidence
- ccdA (BSU17930), cytochrome c-type biogenesis protein CcdA: weak evidence
- mtaB (BSU25430), tRNA N(6)-threonylcarbamoyladenosine (t(6)A) methylthiotransferase: weak evidence
- yojF (BSU19470), hypothetical protein: weak evidence
- yojE (BSU19480), transporter: weak evidence
- nagB (BSU35020), glucosamine-6-phosphate isomerase: weak evidence
- nagA (BSU35010), N-acetylglucosamine-6-phosphate deacetylase: weak evidence
- jag (BSU41030), protein jag: weak evidence
- clpC (BSU00860), negative regulator of genetic competence ClpC/MecB: weak evidence
- odhA (BSU19370), 2-oxoglutarate dehydrogenase (E1 subunit): weak evidence
- odhB (BSU19360), dihydrolipoyllysine-residue succinyltransferase component of 2-oxoglutarate dehydrogenase complex: weak evidence
- phrH (BSU06839), inhibitor of regulatory cascade: weak evidence
- phrI (BSU05020), secreted regulator of the activity of phosphatase RapI: weak evidence
- leuB (BSU28270), 3-isopropylmalate dehydrogenase: weak evidence
- leuC (BSU28260), 3-isopropylmalate dehydratase large subunit: weak evidence
- sboX (BSU37360), bacteriocin-like protein SboX: weak evidence
- leuA (BSU28280), 2-isopropylmalate synthase: weak evidence
- phrC (BSU03780), phosphatase RapC inhibitor: weak evidence
- phrA (BSU12440), phosphatase RapA inhibitor: weak evidence
- new_148755_148930: weak evidence
- phrG (BSU40310), phosphatase RapG inhibitor: weak evidence
- phrE (BSU25840), phosphatase RapE inhibitor: weak evidence
- ssbA (BSU40900), single-stranded DNA-binding protein: weak evidence
- fbp (BSU40190), fructose-1,6-bisphosphatase: weak evidence
- asnH (BSU39920), asparagine synthetase 2: weak evidence
- clpQ (BSU16150), ATP-dependent protease subunit ClpQ: weak evidence
- acuC (BSU29710), acetoin utilization protein AcuC: weak evidence
- acuB (BSU29700), acetoin utilization protein AcuB: weak evidence
- acuA (BSU29690), acetoin utilization protein AcuA: weak evidence
- ntdB (BSU10540), NTD biosynthesis operon putative hydrolase NtdB: weak evidence
- ntdC (BSU10530), NTD biosynthesis operon putative oxidoreductase NtdC: weak evidence
- ntdA (BSU10550), NTD biosynthesis operon protein NtdA: weak evidence
- glvR (BSU08190), transcriptional activator of the Mal operon: weak evidence
- ywpJ (BSU36290), phosphatase YwpJ: weak evidence
- txpA (BSU26050), toxic peptide of toxin-antitoxin system; skin element: weak evidence
- argJ (BSU11200), arginine biosynthesis bifunctional protein ArgJ: weak evidence
- epsO (BSU34220), pyruvyl transferase EpsO: weak evidence
- yrhC (BSU27240), hypothetical protein: weak evidence
- csrA (BSU35370), carbon storage regulator homolog: weak evidence
- glvA (BSU08180), 6-phospho-alpha-glucosidase: weak evidence
- degS (BSU35500), signal transduction histidine-protein kinase/phosphatase DegS: weak evidence
- crh (BSU34740), HPr-like protein Crh: weak evidence
- yviE (BSU35390), hypothetical protein: weak evidence
- yxeP (BSU39470), hydrolase YxeP: weak evidence
- ykqA (BSU14500), gamma-glutamylcyclotransferase YkqA: weak evidence
- radA (BSU00870), DNA repair protein RadA: weak evidence
- rhgT (BSU07020), rhamnogalacturonan acetylesterase RhgT: weak evidence
- sacA (BSU38040), sucrose-6-phosphate hydrolase: weak evidence
- ffh (BSU15980), signal recognition particle protein: weak evidence
- dctA (BSU04470), C4-dicarboxylate transport protein: weak evidence
- flhB (BSU16380), flagellar biosynthetic protein FlhB: weak evidence
- opuAA (BSU02980), glycine/betaine ABC transporter ATP-binding protein: weak evidence
- opuAB (BSU02990), glycine betaine transport system permease protein OpuAB: weak evidence
- flhA (BSU16390), flagellar biosynthesis protein FlhA: weak evidence
- flhF (BSU16400), flagellar biosynthesis protein FlhF: weak evidence
- yjdF (BSU12030), hypothetical protein: weak evidence
- feuB (BSU01620), iron-uptake system permease protein FeuB: weak evidence
- uxuA (BSU12340), mannonate dehydratase: weak evidence
- BSU35609, pseudo: weak evidence
- uxuB (BSU12350), fructuronate reductase: weak evidence
- epsM (BSU34240), acetyltransferase EpsM: weak evidence
- comEA (BSU25590), ComE operon protein 1: weak evidence
- comEC (BSU25570), ComE operon protein 3: weak evidence
- fadN (BSU32840), enoyl-CoA hydratase: weak evidence
- sspE (BSU08660), small acid-soluble spore protein gamma-type: weak evidence
- sipW (BSU24630), signal peptidase I W: weak evidence
- degU (BSU35490), transcriptional regulatory protein DegU: weak evidence
- arfM (BSU37290), transcription regulator ArfM: weak evidence
- sipS (BSU23310), signal peptidase I S: weak evidence
- comC (BSU28070), type 4 prepilin-like proteins leader peptide-processing enzyme: weak evidence
- yukD (BSU31900), ubiquitin-like protein YukD: weak evidence
- manP (BSU12010), PTS system mannose-specific EIIBCA component: weak evidence
- trmD (BSU16030), tRNA (guanine-N(1)-)-methyltransferase: weak evidence
- manR (BSU12000), transcriptional regulator ManR: weak evidence
- epsJ (BSU34280), glycosyltransferase EpsJ: weak evidence
- sufC (BSU32710), vegetative protein 296: weak evidence
- clpY (BSU16160), two-component ATP-dependent protease (ATPase and chaperone): weak evidence
- yosX (BSU19970), hypothetical protein: weak evidence
- manA (BSU12020), mannose-6-phosphate isomerase ManA: weak evidence
- yxeK (BSU39520), monooxygenase YxeK: weak evidence
- yxeL (BSU39510), N-acetyltransferase YxeL: weak evidence
- yxeM (BSU39500), amino acid-binding protein YxeM: weak evidence
- yxeN (BSU39490), amino acid permease protein YxeN: weak evidence
- yxeO (BSU39480), amino acid import ATP-binding protein YxeO: weak evidence
- ycbK (BSU02540), transporter: weak evidence
- bshB2 (BSU19460), malate N-acetylglucosamine deacetylase (second enzyme): weak evidence
- comZ (BSU11310), ComG operon repressor: weak evidence
- rimP (BSU16590), ribosome maturation factor: weak evidence
- fnr (BSU37310), anaerobic regulatory protein: weak evidence
- braB (BSU29600), branched-chain amino acid transport system carrier protein BraB: weak evidence
- hutU (BSU39360), urocanate hydratase: weak evidence
- comP (BSU31690), sensor histidine kinase: weak evidence
- cysL (BSU37650), HTH-type transcriptional regulator CysL: weak evidence
- glcP (BSU10520), sugar transporter: weak evidence
- hutP (BSU39340), anti-terminator HutP: weak evidence
- glcR (BSU36300), HTH-type transcriptional repressor GlcR: weak evidence
- pdp (BSU39400), pyrimidine-nucleoside phosphorylase: weak evidence
- hutM (BSU39390), histidine permease: weak evidence
- wapA (BSU39230), wall-associated protein: weak evidence
- comK (BSU10420), competence transcription factor: weak evidence
- hutI (BSU39370), imidazolonepropionase: weak evidence
- hutH (BSU39350), histidine ammonia-lyase: weak evidence
- comA (BSU31680), transcriptional regulatory protein ComA: weak evidence
- rimM (BSU16020), ribosome maturation factor RimM: weak evidence
- hutG (BSU39380), formimidoylglutamase: weak evidence
- dnaN (BSU00020), DNA polymerase III subunit beta: weak evidence
- cycB (BSU34160), cyclodextrin-binding protein: weak evidence
- guaA (BSU06360), GMP synthase: weak evidence
- lytE (BSU09420), peptidoglycan endopeptidase LytE: weak evidence
- new_2273724_2273988_c: weak evidence
- glmU (BSU00500), bifunctional N-acetylglucosamine-1-phosphate uridyltransferase/glucosamine-1-phosphate acetyltransferase: weak evidence
- lytA (BSU35640), membrane-bound protein LytA: weak evidence
- lytC (BSU35620), N-acetylmuramoyl-L-alanine amidase LytC: weak evidence
- lytB (BSU35630), amidase enhancer: weak evidence
- mreD (BSU28010), rod shape-determining protein MreD: weak evidence
- abf2 (BSU28510), exo-alpha-L-arabinofuranosidase: weak evidence
- ywqD (BSU36250), maintenance protein tyrosine kinase involved in biofilm formation: weak evidence
- lytR (BSU35650), transcriptional regulator LytR: weak evidence
- ctc (BSU00520), general stress protein CTC: weak evidence
- pbpD (BSU31490), penicillin-binding protein 4: weak evidence
- iolR (BSU39770), HTH-type transcriptional regulator IolR: weak evidence
- iolS (BSU39780), aldo/keto reductase family protein IolS: weak evidence
- secY (BSU01360), protein translocase subunit SecY: weak evidence
- hprT (BSU00680), hypoxanthine-guanine phosphoribosyltransferase: weak evidence
- lmrB (BSU02670), lincomycin resistance protein LmrB: weak evidence
- iolD (BSU39730), 3D-(3,5/4)-trihydroxycyclohexane-1,2-dione hydrolase: weak evidence
- hprK (BSU35000), HPr kinase/phosphorylase: weak evidence
- iolF (BSU39710), minor myo-inositol transporter IolF: weak evidence
- iolG (BSU39700), inositol 2-dehydrogenase/D-chiro-inositol 3-dehydrogenase: weak evidence
- iolA (BSU39760), methylmalonate-semialdehyde dehydrogenase: weak evidence
- iolB (BSU39750), 5-deoxy-glucuronate isomerase: weak evidence
- iolC (BSU39740), 5-dehydro-2-deoxygluconokinase: weak evidence
- antE (BSU25220), protein AntE: weak evidence
- yqiH (BSU24200), lipoprotein: weak evidence
- yqiK (BSU24180), hypothetical protein: weak evidence
- yaaB (BSU00050), hypothetical protein: weak evidence
- iolH (BSU39690), myo-inositol catabolism protein IolH: weak evidence
- iolI (BSU39680), inosose isomerase: weak evidence
- iolJ (BSU39670), 6-phospho-5-dehydro-2-deoxy-D-gluconate aldolase: weak evidence
- ysfE (BSU28700), hypothetical protein: weak evidence
- nadA (BSU27850), quinolinate synthase A: weak evidence
- arsC (BSU25780), arsenate reductase ArsC: weak evidence
- comX (BSU31700), competence pheromone: weak evidence
- hmp (BSU13040), flavohemoprotein: weak evidence
- fapR (BSU15880), transcription factor controlling fatty acid and phospholipid metabolism (FapR-malonyl-Coa): weak evidence
- alsS (BSU36010), acetolactate synthase: weak evidence
- bmr (BSU24010), multidrug resistance protein: weak evidence
- rpmH (BSU41060), 50S ribosomal protein L34: weak evidence
- fliZ (BSU16340), flagellar biosynthetic protein FliZ: weak evidence
- rpmJ (BSU01400), 50S ribosomal protein L36: weak evidence
- lctP (BSU03060), L-lactate permease: weak evidence
- znuC (BSU02860), Zn(II) transporter (ATP-binding protein): weak evidence
- znuB (BSU02870), high affinity Zn(II) ABC transporter (permease): weak evidence
- rpmC (BSU01240), 50S ribosomal protein L29: weak evidence
- rpmD (BSU01340), 50S ribosomal protein L30: weak evidence
- lgt (BSU34990), prolipoprotein diacylglyceryl transferase: weak evidence
- yotM (BSU19830), hypothetical protein: weak evidence
- yotN (BSU19820), hypothetical protein: weak evidence
- yotH (BSU19880), membrane protein: weak evidence
- yotI (BSU19870), hypothetical protein: weak evidence
- yotJ (BSU19860), hypothetical protein: weak evidence
- yotK (BSU19850), hypothetical protein: weak evidence
- yotD (BSU19920), hypothetical protein: weak evidence
- yuxK (BSU31500), hypothetical protein: weak evidence
- abfA (BSU28720), alpha-L-arabinofuranosidase: weak evidence
- yotG (BSU19890), hypothetical protein: weak evidence
- yuxO (BSU31670), esterase ComA2: weak evidence
- yotB (BSU19940), hypothetical protein: weak evidence
- nusA (BSU16600), transcription termination/antitermination protein NusA: weak evidence
- comQ (BSU31710), competence regulatory protein ComQ: weak evidence
- bltD (BSU26600), spermine/spermidine acetyltransferase: weak evidence
- iolE (BSU39720), inosose dehydratase: weak evidence
- epsD (BSU34340), glycosyltransferase EpsD: weak evidence
- lepA (BSU25510), elongation factor 4: weak evidence
- comS (BSU03500), competence protein S: weak evidence
- rsgI (BSU13460), anti-sigma-I factor RsgI: weak evidence
- hupA (BSU22790), non-specific DNA-binding protein HBsu: weak evidence
- ykoL (BSU13330), stress response protein YkoL: weak evidence
- yqgH (BSU24980), phosphate ABC transporter (permease): weak evidence
- rtpA (BSU02530), tryptophan RNA-binding attenuator protein inhibitory protein: weak evidence
- ypbS (BSU22020), hypothetical protein: weak evidence
- ypbR (BSU22030), hypothetical protein: weak evidence
- fabD (BSU15900), malonyl CoA-acyl carrier protein transacylase: weak evidence
- fabG (BSU15910), oxidoreductase: weak evidence
- fabF (BSU11340), 3-oxoacyl-[acyl-carrier-protein] synthase 2: weak evidence
- yllA (BSU15120), hypothetical protein: weak evidence
- pdhA (BSU14580), pyruvate dehydrogenase E1 component subunit alpha: weak evidence
- mcsA (BSU00840), hypothetical protein: weak evidence
- fabL (BSU08650), enoyl-[acyl-carrier-protein] reductase [NADPH] FabL: weak evidence
- narG (BSU37280), nitrate reductase alpha chain: weak evidence
- mcsB (BSU00850), ATP:guanido phosphotransferase YacI: weak evidence
- yqaF (BSU26340), XRE family transcriptional regulator: weak evidence
- dus1 (BSU00810), tRNA-dihydrouridine synthase B: weak evidence
- BSU_rRNA_19, ribosomal RNA-16S: weak evidence
- pdhC (BSU14600), dihydrolipoyllysine-residue acetyltransferase component of pyruvate dehydrogenase complex: weak evidence
- mta (BSU36600), HTH-type transcriptional activator mta: weak evidence
- ylbP (BSU15100), N-acetyltransferase YlbP: weak evidence
- glnA (BSU17460), glutamine synthetase: weak evidence
- gpmI (BSU33910), phosphoglycerate mutase: weak evidence
- ureA (BSU36660), urease subunit gamma: weak evidence
- opuBA (BSU33730), choline transport ATP-binding protein OpuBA: weak evidence
- hrcA (BSU25490), heat-inducible transcription repressor HrcA: weak evidence
- ansA (BSU23580), L-asparaginase 1: weak evidence
- bacD (BSU37710), alanine-anticapsin ligase BacD: weak evidence
- glnR (BSU17450), MerR family transcriptional regulator: weak evidence
- sat (BSU15590), sulfate adenylyltransferase: weak evidence
- cysE (BSU00930), serine acetyltransferase: weak evidence
- rbsC (BSU35950), ribose transport system permease RbsC: weak evidence
- swrAA (BSU35230), pseudo: weak evidence
- licH (BSU38560), 6-phospho-beta-glucosidase: weak evidence
- sdpR (BSU33790), transcriptional repressor SdpR: weak evidence
- ackA (BSU29470), acetate kinase: weak evidence
- arsB (BSU25790), arsenite resistance protein ArsB: weak evidence
- rpsD (BSU29660), 30S ribosomal protein S4: weak evidence
- yvcP (BSU34720), transcriptional regulator: weak evidence
- yvcQ (BSU34710), sensor histidine kinase: weak evidence
- mecA (BSU11520), adapter protein MecA 1: weak evidence
- pssA (BSU02270), CDP-diacylglycerol--serine O-phosphatidyltransferase: weak evidence
- ydhF (BSU05730), hypothetical protein: weak evidence
- kdgR (BSU22120), LacI family transcriptional regulator: weak evidence
- yvcI (BSU34780), Nudix hydrolase YvcI: weak evidence
- yvcJ (BSU34770), UPF0042 nucleotide-binding protein YvcJ: weak evidence
- rocR (BSU40350), arginine utilization regulatory protein RocR: weak evidence
- glxK (BSU40040), glycerate kinase: weak evidence
- wapI (BSU39220), antitoxin of WapA tRNase: weak evidence
- sdpI (BSU33780), immunity protein SdpI: weak evidence
- mtlA (BSU03981), PTS system mannitol-specific EIICB component: weak evidence
- rsbRA (BSU04670), RsbT co-antagonist protein RsbRA: weak evidence
- yvcD (BSU34810), TPR repeat-containing protein YvcD: weak evidence
- mtlF (BSU03982), mannitol-specific phosphotransferase enzyme IIA component: weak evidence
- mtlD (BSU03990), mannitol-1-phosphate 5-dehydrogenase: weak evidence
- ykoP (BSU13360), hypothetical protein: weak evidence
- ssuD (BSU08860), alkanesulfonate monooxygenase: weak evidence
- lutR (BSU34180), L-lactate utilization global transcriptional regulator (GntR family): weak evidence
- ssuA (BSU08840), aliphatic sulfonates-binding protein: weak evidence
- ssuC (BSU08850), aliphatic sulfonates transport permease protein SsuC: weak evidence
- ssuB (BSU08830), aliphatic sulfonates import ATP-binding protein SsuB: weak evidence
- cspB (BSU09100), cold shock protein CspB: weak evidence
- yflN (BSU07620), hypothetical protein: weak evidence
- yflI (BSU07670), hypothetical protein: weak evidence
- yflH (BSU07680), hypothetical protein: weak evidence
- swrB (BSU16480), coupling factor for flagellin transcription and translation: weak evidence
- lutA (BSU34050), iron-sulfur oxidase subunit used in L-lactate utilization: weak evidence
- flgB (BSU16180), flagellar basal body rod protein FlgB: weak evidence
- defA (BSU15720), peptide deformylase: weak evidence
- lutB (BSU34040), component of an iron-sulfur oxidase linked to L-lactate utilization: weak evidence
- flgG (BSU16290), flagellar basal-body rod protein FlgG: weak evidence
- yydG (BSU40170), peptide biosynthesis protein YydG: weak evidence
- ywrC (BSU36110), HTH-type transcriptional regulator YwrC: weak evidence
- hpr (BSU09990), MarR family transcriptional regulator: weak evidence
- flgK (BSU35410), flagellar hook-associated protein 1: weak evidence
- uxaA (BSU12390), altronate dehydratase: weak evidence
- uxaB (BSU12380), altronate oxidoreductase: weak evidence
- uxaC (BSU12300), uronate isomerase: weak evidence
- cca (BSU22450), CCA-adding enzyme: weak evidence
- topB (BSU04260), DNA topoisomerase 3: weak evidence
- amyC (BSU30290), ABC transporter permease: weak evidence
- lcfB (BSU10270), long-chain fatty-acid-CoA ligase (degradative): weak evidence
- rsmB (BSU15740), ribosomal RNA small subunit methyltransferase B: weak evidence
- maeA (BSU37050), NAD-dependent malic enzyme (conversion of malate into pyruvate): weak evidence
- minC (BSU28000), septum site-determining protein MinC: weak evidence
- rpsF (BSU40910), 30S ribosomal protein S6: weak evidence
- ldh (BSU03050), L-lactate dehydrogenase: weak evidence
- epsL (BSU34250), sugar transferase EpsL: weak evidence
- kduD (BSU22140), 2-dehydro-3-deoxy-D-gluconate 5-dehydrogenase: weak evidence
- glsA1 (BSU02430), glutaminase: weak evidence
- iscS1 (BSU27510), cysteine desulfurase involved in U34 tRNA thiolation: weak evidence
- yqdA (BSU26330), hypothetical protein: weak evidence
- yoyC (BSU19479), hypothetical protein: weak evidence
- gutA (BSU06160), H+-glucitol symporter; prophage region 3: weak evidence
- gutB (BSU06150), sorbitol dehydrogenase: weak evidence
- alsD (BSU36000), alpha-acetolactate decarboxylase: weak evidence
- cssS (BSU33020), sensor histidine kinase: weak evidence
- cssR (BSU33010), transcriptional regulatory protein CssR: weak evidence
- ylxX (BSU15260), hypothetical protein: weak evidence
- sufD (BSU32700), FeS cluster assembly protein SufD: weak evidence
- gmuB (BSU05810), PTS system oligo-beta-mannoside transporter subunit IIB: weak evidence
- mreB (BSU28030), rod shape-determining protein MreB: weak evidence
- mreC (BSU28020), cell shape-determining protein MreC: weak evidence
- ywqF (BSU36230), UDP-glucose 6-dehydrogenase YwqF: weak evidence
- yczL (BSU03359), hypothetical protein: weak evidence
- fumC (BSU33040), fumarate hydratase class II: weak evidence
- lmrA (BSU02680), TetR family transcriptional regulator: weak evidence
- sufS (BSU32690), cysteine desulfurase: weak evidence
- alkA (BSU01800), DNA-3-methyladenine glycosylase: weak evidence
- sufU (BSU32680), iron-sulfur cluster assembly sulfur-transfer protein (Zn(2+)-dependent): weak evidence
- resB (BSU23140), cytochrome c biogenesis protein ResB: weak evidence
- resC (BSU23130), cytochrome c biogenesis protein ResC: weak evidence
- mtnK (BSU13560), methylthioribose kinase: weak evidence
- resA (BSU23150), thiol-disulfide oxidoreductase ResA: weak evidence
- adk (BSU01370), adenylate kinase: weak evidence
- resD (BSU23120), transcriptional regulatory protein ResD: weak evidence
- resE (BSU23110), sensor histidine kinase: weak evidence
- cheC (BSU16450), Chey-P phosphatase CheC: weak evidence
- fliR (BSU16370), flagellar biosynthetic protein FliR: weak evidence
- epsE (BSU34330), glycosyltransferase EpsE: weak evidence
- BSU_rRNA_20, ribosomal RNA-23S: weak evidence
- BSU_rRNA_21, ribosomal RNA-5S: weak evidence
- mtnX (BSU13600), 2-hydroxy-3-keto-5-methylthiopentenyl-1- phosphate phosphatase: weak evidence
- rnc (BSU15930), ribonuclease 3: weak evidence
- ccdC (BSU17950), putative integral inner membrane protein: weak evidence
- opuBC (BSU33710), choline-binding protein: weak evidence
- opuBB (BSU33720), choline transport system permease protein OpuBB: weak evidence
- opuBD (BSU33700), choline transport system permease protein OpuBD: weak evidence
- bshB1 (BSU22470), N-acetyl-alpha-D-glucosaminyl L-malate deacetylase 1; malate N-acetylglucosamine N-acetyl hydrolase: weak evidence
- rpsJ (BSU01150), 30S ribosomal protein S10: weak evidence
- ptsI (BSU13910), phosphoenolpyruvate-protein phosphotransferase: weak evidence
- ptsH (BSU13900), phosphocarrier protein HPr: weak evidence
- ychF (BSU40920), potassium-dependent informational ATPase interacting with 70S ribosome; ROS stress regulator: weak evidence
- araQ (BSU28730), L-arabinose transport system permease protein AraQ: weak evidence
- rpsH (BSU01300), 30S ribosomal protein S8: weak evidence
- cadA (BSU33490), Cd(II), Zn(II) and Co(II) exporter (ATPase): weak evidence
- ptsG (BSU13890), PTS system glucose-specific EIICBA component: weak evidence
- araR (BSU33970), transcriptional repressor: weak evidence
- galE (BSU38860), UDP-glucose 4-epimerase: weak evidence
- araP (BSU28740), L-arabinose transport system permease protein AraP: weak evidence
- spoIIIE (BSU16800), spore DNA translocase: weak evidence
- gamP (BSU02350), phosphotransferase system (PTS) glucosamine-specific enzyme IICBA component: weak evidence
- yydF (BSU40180), hypothetical protein: weak evidence
- dppA (BSU12920), D-aminopeptidase: weak evidence
- dppB (BSU12930), dipeptide transport system permease protein DppB: weak evidence
- sumT (BSU15610), uroporphyrinogen-iii C-methyltransferase: weak evidence
- dppD (BSU12950), dipeptide transport ATP-binding protein DppD: weak evidence
- dppE (BSU12960), dipeptide ABC transporter substrate-binding protein: weak evidence
- araB (BSU28790), ribulokinase: weak evidence
- yotC (BSU19930), hypothetical protein: weak evidence
- gamA (BSU02360), glucosamine-6-phosphate deaminase: weak evidence
- araE (BSU33960), arabinose-proton symporter: weak evidence
- thrZ (BSU37560), threonine--tRNA ligase 2: weak evidence
- amyE (BSU03040), alpha-amylase: weak evidence
- araN (BSU28750), arabinose-binding protein: weak evidence
- cheA (BSU16430), chemotaxis protein CheA: weak evidence
- araL (BSU28770), arabinose operon protein AraL: weak evidence
- capC (BSU35890), capsular polyglutamate amide ligase/translocase subunit: weak evidence
- pstB2 (BSU24960), phosphate ABC transporter (ATP-binding protein): weak evidence
- dppC (BSU12940), dipeptide transport system permease protein DppC: weak evidence
- ynaJ (BSU17570), H+-xyloside symporter: weak evidence
- yvcN (BSU34730), acetyltransferase YvcN: weak evidence
- kdgK (BSU22110), 2-dehydro-3-deoxygluconokinase: weak evidence
- liaG (BSU33110), protein LiaG: weak evidence
- mleN (BSU23560), malate-2H(+)/Na(+)-lactate antiporter: weak evidence
- nadE (BSU03130), NH(3)-dependent NAD(+) synthetase: weak evidence
- proI (BSU23800), pyrroline-5-carboxylate reductase 2: weak evidence
- proH (BSU18480), pyrroline-5-carboxylate reductase 1: weak evidence
- mtnN (BSU27270), methylthioadenosine / S-adenosylhomocysteine nucleosidase: weak evidence
- psd (BSU02290), phosphatidylserine decarboxylase proenzyme: weak evidence
- proB (BSU13120), glutamate 5-kinase 1: weak evidence
- proA (BSU13130), gamma-glutamyl phosphate reductase: weak evidence
- new_1399409_1400187: weak evidence
- trpP (BSU10010), tryptophan transport protein: weak evidence
- bacE (BSU37700), bacilysin exporter BacE: weak evidence
- gbsB (BSU31050), alcohol dehydrogenase: weak evidence
- bacC (BSU37720), bacilysin biosynthesis oxidoreductase: weak evidence
- bacA (BSU37740), bacilysin biosynthesis protein BacA: weak evidence
- murB (BSU15230), UDP-N-acetylenolpyruvoylglucosamine reductase: weak evidence
- gyrA (BSU00070), DNA gyrase subunit A: weak evidence
- yxeQ (BSU39460), hypothetical protein: weak evidence
- murG (BSU15220), UDP-N-acetylglucosamine--N-acetylmuramyl- (pentapeptide) pyrophosphoryl-undecaprenol N-acetylglucosamine transferase: weak evidence
- ydjE (BSU06170), sugar kinase YdjE: weak evidence
- araA (BSU28800), L-arabinose isomerase: weak evidence
- pbpF (BSU10110), penicillin-binding protein 1F: weak evidence
- tyrS1 (BSU29670), tyrosyl-tRNA synthetase: weak evidence
- ywhA (BSU37550), HTH-type transcriptional regulator YwhA: weak evidence
- yaaA (BSU00030), hypothetical protein: weak evidence
- ylzI (BSU16299), hypothetical protein: weak evidence
- bglH (BSU39260), aryl-phospho-beta-d-glucosidase BglH: weak evidence
- liaI (BSU33130), protein LiaI: weak evidence
- egsA (BSU28760), sn-glycerol-1-phosphate dehydrogenase [NAD+] (catabolic): weak evidence
- araD (BSU28780), L-ribulose-5-phosphate 4-epimerase: weak evidence
- sirC (BSU15630), precorrin-2 dehydrogenase: weak evidence
- ytmO (BSU29330), hypothetical protein: weak evidence
- yrrT (BSU27280), methyltransferase: weak evidence
- ribR (BSU29300), FMN-riboswitch-binding activator of rib genes: weak evidence
- ribT (BSU23240), putative riboflavin synthesis-related N-acetyltransferase: weak evidence
- ycnK (BSU03960), DeoR family transcriptional regulator: weak evidence
- ribH (BSU23250), 6,7-dimethyl-8-ribityllumazine synthase: weak evidence
- xynA (BSU18840), endo-1,4-beta-xylanase A: weak evidence
- skfG (BSU01970), hypothetical protein: weak evidence
- ykuN (BSU14150), flavodoxin: weak evidence
- skfA (BSU01910), sporulation-killing factor SkfA: weak evidence
- skfB (BSU01920), hypothetical protein: weak evidence
- skfC (BSU01935), sporulation-killing factor biosynthesis protein SkfC: weak evidence
- bglP (BSU39270), PTS system beta-glucoside-specific EIIBCA component: weak evidence
- bglS (BSU39070), beta-glucanase: weak evidence
- acoR (BSU08100), acetoin dehydrogenase operon transcriptional activator AcoR: weak evidence
- ribE (BSU23270), riboflavin synthase: weak evidence
- ribD (BSU23280), riboflavin biosynthesis protein RibD: weak evidence
- wprA (BSU10770), cell wall-associated protease: weak evidence
- sufB (BSU32670), FeS cluster assembly protein SufB: weak evidence
- kdgT (BSU22090), 2-keto-3-deoxygluconate permease: weak evidence
- yvoD (BSU34980), membrane protein: weak evidence
- obg (BSU27920), ppGpp-binding GTPase involved in cell portioning, DNA repair and ribosome assembly: weak evidence
- yvoF (BSU34960), acetyltransferase YvoF: weak evidence
- efeU (BSU38280), ferrous iron permease EfeU: weak evidence
- yvoA (BSU35030), HTH-type transcriptional repressor YvoA: weak evidence
- capA (BSU35880), capsular polyglutamate synthetase (acid resistance): weak evidence
- pheS (BSU28640), phenylalanine--tRNA ligase alpha subunit: weak evidence
- map (BSU01380), methionine aminopeptidase: weak evidence
- efeM (BSU38270), iron uptake system component EfeM: weak evidence
- yabE (BSU00400), hypothetical protein: weak evidence
- pheT (BSU28630), phenylalanine--tRNA ligase beta subunit: weak evidence
- yfhQ (BSU08630), A/G-specific adenine glycosylase YfhQ: weak evidence
- pyrK (BSU15530), dihydroorotate dehydrogenase B: weak evidence
- yueC (BSU31850), hypothetical protein: weak evidence
- yueB (BSU31860), bacteriophage SPP1 adsorption protein YueB: weak evidence
- ykzW (BSU14629), hypothetical protein: weak evidence
- htpG (BSU39820), chaperone protein HtpG: weak evidence
- bshA (BSU22460), N-acetyl-alpha-D-glucosaminyl L-malate synthase; malate glycosyltransferase for bacillithiol synthesis: weak evidence
- abnA (BSU28810), arabinan-endo 1,5-alpha-L-arabinase: weak evidence
- rnjA (BSU14530), ribonuclease J 1: weak evidence
- catD (BSU08230), oxidoreductase: weak evidence
- catE (BSU08240), catechol-2,3-dioxygenase: weak evidence
- opuD (BSU30070), glycine betaine transporter OpuD: weak evidence
- BSU_CDS_3119273: weak evidence
- flgM (BSU35430), negative regulator of flagellin synthesis: weak evidence
- feuC (BSU01610), iron-uptake system permease protein FeuC: weak evidence
- ywqC (BSU36260), capsular polysaccharide biosynthesis protein YwqC: weak evidence
- pabC (BSU00760), aminodeoxychorismate lyase: weak evidence
- pabB (BSU00740), para-aminobenzoate synthase component 1: weak evidence
- pabA (BSU00750), para-aminobenzoate/anthranilate synthase glutamine amidotransferase component II: weak evidence
- pyrF (BSU15550), orotidine 5'-phosphate decarboxylase: weak evidence
- amhX (BSU03010), amidohydrolase AmhX: weak evidence
- comGD (BSU24700), ComG operon protein 4: weak evidence
- ywqE (BSU36240), tyrosine-protein phosphatase YwqE: weak evidence
- ymaB (BSU17400), hypothetical protein: weak evidence
- ywrA (BSU36130), transporter: weak evidence
- tetB (BSU40770), tetracycline resistance protein: weak evidence
- rplX (BSU01270), 50S ribosomal protein L24: weak evidence
- yxiE (BSU39250), universal stress protein YxiE: weak evidence
- pyrC (BSU15500), dihydroorotase: weak evidence
- yqxM (BSU24640), hypothetical protein: weak evidence
- lysS (BSU00820), lysine--tRNA ligase: weak evidence
- kapB (BSU31460), kinase-associated lipoprotein B: weak evidence
- trmFO (BSU16130), tRNA:m(5)U-54 methyltransferase: weak evidence
- rnjB (BSU16780), ribonuclease J 2: weak evidence
- tadA (BSU00180), tRNA-specific adenosine deaminase: weak evidence
- sdhC (BSU28450), succinate dehydrogenase cytochrome b558 subunit: weak evidence
- xpt (BSU22070), xanthine phosphoribosyltransferase: weak evidence
- rlmN (BSU15750), 23S rRNA m2A2503 methyltransferase and tRNA A37 C2 methyltransferase: weak evidence
- fliY (BSU16320), flagellar motor switch phosphatase FliY: weak evidence
- yhdF (BSU09450), oxidoreductase: weak evidence
- mtrB (BSU22770), transcription attenuation protein MtrB: weak evidence
- yhdK (BSU09500), anti-sigma-M factor YhdK: weak evidence
- rplR (BSU01320), 50S ribosomal protein L18: weak evidence
- fliW (BSU35380), assembly factor of the flagellum: weak evidence
- fmt (BSU15730), methionyl-tRNA formyltransferase: weak evidence
- fliQ (BSU16360), flagellar biosynthetic protein FliQ: weak evidence
- fliP (BSU16350), flagellar biosynthetic protein FliP: weak evidence
- infA (BSU01390), translation initiation factor IF-1: weak evidence
- yhdL (BSU09510), anti-sigma-M factor YhdL: weak evidence
- fliM (BSU16310), flagellar motor switch protein FliM: weak evidence
- fliL (BSU16300), flagellar protein FliL: weak evidence
- yukE (BSU31910), hypothetical protein: weak evidence
- pckA (BSU30560), phosphoenolpyruvate carboxykinase: weak evidence
- yukC (BSU31890), hypothetical protein: weak evidence
- yukB (BSU31875), Ftsk domain-containing protein YukB: weak evidence
- fliK (BSU16270), flagellar hook-length control protein: weak evidence
- fliJ (BSU16250), flagellar FliJ protein: weak evidence
- fliE (BSU16200), flagellar hook-basal body complex protein FliE: weak evidence
- glpQ (BSU02130), glycerophosphoryl diester phosphodiesterase: weak evidence
- fliG (BSU16220), flagellar motor switch protein FliG: weak evidence
- fliF (BSU16210), flagellar M-ring protein: weak evidence
- yclF (BSU03670), di-tripeptide-proton ABC symporter: weak evidence
- ppaX (BSU34970), Hpr-associated pyrophosphatase: weak evidence
- rbsB (BSU35960), D-ribose-binding protein: weak evidence
- amyD (BSU30280), ABC transporter permease: weak evidence
- ywcE (BSU38130), spore morphogenesis and germination protein YwcE: weak evidence
- ywcH (BSU38100), hypothetical protein: weak evidence
- rsbS (BSU04680), RsbT antagonist protein RsbS: weak evidence
- abn2 (BSU39330), arabinan endo-1,5-alpha-L-arabinosidase ([Ca(2+)-dependent]: weak evidence
- rsbW (BSU04720), serine-protein kinase RsbW: weak evidence
- rsbV (BSU04710), anti-sigma-B factor antagonist: weak evidence
- rsbU (BSU04700), phosphoserine phosphatase RsbU: weak evidence
- rsbT (BSU04690), serine/threonine protein kinase: weak evidence
- lon1 (BSU28200), class III heat-shock ATP-dependent LonA protease: weak evidence
- azr (BSU09340), oxidoreductase, NAD(P)H-FMN and ferric iron reductase (azoreductase): weak evidence
- rsbX (BSU04740), phosphoserine phosphatase RsbX: weak evidence
- proJ (BSU18470), glutamate 5-kinase: weak evidence
- exuT (BSU12360), hexuronate transporter: weak evidence
- ahpF (BSU40100), NADH dehydrogenase: weak evidence
- cstA (BSU28710), carbon starvation protein A homolog: weak evidence
- ktrC (BSU14510), ktr system potassium uptake protein C: weak evidence
- ygaN (BSU08870), hypothetical protein: weak evidence
- exuR (BSU12370), LacI family transcriptional regulator: weak evidence
- ytrA (BSU30460), GntR family transcriptional regulator: weak evidence
- lrpC (BSU04250), AsnC family transcriptional regulator: weak evidence
- ytrC (BSU30440), ABC transporter permease: weak evidence
- ytrB (BSU30450), ABC transporter ATP-binding protein: weak evidence
- ytrE (BSU30420), ABC transporter ATP-binding protein: weak evidence
- tuaH (BSU35540), teichuronic acid biosynthesis glycosyltransferase TuaH: weak evidence
- ytrF (BSU30410), ABC transporter permease: weak evidence
- punA (BSU23490), purine nucleoside phosphorylase: weak evidence
- ylxP (BSU16640), hypothetical protein: weak evidence
- ycgM (BSU03200), proline dehydrogenase 2: weak evidence
- ponA (BSU22320), penicillin-binding protein 1A/1B: weak evidence
- yxaB (BSU40030), general stress protein 30: weak evidence
- yufP (BSU31560), ABC transporter permease: weak evidence
- yufQ (BSU31570), ABC transporter permease: weak evidence
- qcrA (BSU22560), menaquinol-cytochrome c reductase iron-sulfur subunit: weak evidence
- yfkH (BSU07900), ribonuclease-like protein YfkH: weak evidence
- yfkI (BSU07890), hypothetical protein: weak evidence
- tatC1 (BSU02640), component of the twin-arginine pre-protein translocation pathway: weak evidence
- yfkO (BSU07830), NAD(P)H nitroreductase YfkO: weak evidence
- ylxW (BSU15250), hypothetical protein: weak evidence
- ypjD (BSU22500), hypothetical protein: weak evidence
- glpF (BSU09280), glycerol uptake facilitator protein: weak evidence
- thrS (BSU28950), threonine--tRNA ligase 1: weak evidence
- pbuX (BSU22060), xanthine permease: weak evidence
- ycgO (BSU03220), symporter: weak evidence
- ycgN (BSU03210), 1-pyrroline-5-carboxylate dehydrogenase 2: weak evidence
- pheA (BSU27900), prephenate dehydratase: weak evidence
- feuA (BSU01630), iron-uptake system-binding protein: weak evidence
- ytrD (BSU30430), ABC transporter permease: weak evidence
- icd (BSU29130), isocitrate dehydrogenase: weak evidence
- yufN (BSU31540), lipoprotein: weak evidence
- yufO (BSU31550), ABC transporter ATP-binding protein: weak evidence
- yqaI (BSU26300), hypothetical protein: weak evidence
- yqaH (BSU26310), hypothetical protein: weak evidence
- yqaK (BSU26280), hypothetical protein: weak evidence
- yqaJ (BSU26290), hypothetical protein: weak evidence
- yqaM (BSU26260), hypothetical protein: weak evidence
- yqaL (BSU26270), DNA-binding protein: weak evidence
- yqaN (BSU26250), hypothetical protein: weak evidence
- tuaF (BSU35560), teichuronic acid biosynthesis protein TuaF: weak evidence
- pyrR (BSU15470), bifunctional protein PyrR: weak evidence
- yqaG (BSU26320), transcriptional regulator: weak evidence
- pyrP (BSU15480), uracil permease: weak evidence
- nasB (BSU03320), assimilatory nitrate reductase electron transfer subunit: weak evidence
- nasC (BSU03310), assimilatory nitrate reductase catalytic subunit: weak evidence
- nasF (BSU03280), uroporphyrinogen-iii C-methyltransferase: weak evidence
- tuaD (BSU35580), UDP-glucose 6-dehydrogenase TuaD: weak evidence
- nasD (BSU03300), nitrite reductase: weak evidence
- nasE (BSU03290), assimilatory nitrite reductase [NAD(P)H] small subunit: weak evidence
- pyrG (BSU37150), CTP synthase: weak evidence
- adaA (BSU01810), bifunctional transcriptional activator/DNA repair enzyme AdaA: weak evidence
- pyrE (BSU15560), orotate phosphoribosyltransferase: weak evidence
- pyrD (BSU15540), dihydroorotate dehydrogenase B: weak evidence
- acsA (BSU29680), acetyl-coenzyme A synthetase: weak evidence
- pyrB (BSU15490), aspartate carbamoyltransferase: weak evidence
- nrdE (BSU17380), ribonucleoside-diphosphate reductase subunit alpha: weak evidence
- spo0A (BSU24220), stage 0 sporulation protein A: weak evidence
- glpT (BSU02140), glycerol-3-phosphate transporter: weak evidence
- ytkD (BSU30630), 8-oxo-dGTP diphosphatase YtkD: weak evidence
- spo0B (BSU27930), sporulation initiation phosphotransferase B: weak evidence
- spo0E (BSU13640), aspartyl-phosphate phosphatase Spo0E: weak evidence
- glpP (BSU09270), glycerol uptake operon antiterminator regulatory protein: weak evidence
- rsmE (BSU25440), methylase of U1498 in 16S rRNA: weak evidence
- spo0F (BSU37130), sporulation initiation phosphotransferase F: weak evidence
- zosA (BSU13850), zinc-transporting ATPase: weak evidence
- gbsA (BSU31060), betaine aldehyde dehydrogenase: weak evidence
- mccB (BSU27250), cystathionine gamma-lyase and homocysteine gamma-lyase for reverse transsulfuration pathway: weak evidence
- glpD (BSU09300), aerobic glycerol-3-phosphate dehydrogenase: weak evidence
- phoB (BSU05740), alkaline phosphatase 3: weak evidence
- BSU_misc_RNA_72, miscRNA: weak evidence
- nrdI (BSU17370), ribonucleotide reductase stimulatory protein NrdI: weak evidence
- ansZ (BSU02690), asparaginase: weak evidence
- ansB (BSU23570), L-aspartase (aspartate ammonia lyase): weak evidence
- ycgP (BSU03230), hypothetical protein: weak evidence
- mgsA (BSU22480), methylglyoxal synthase: weak evidence
- capB (BSU35900), capsular polyglutamate synthetase (ATP-dependent amide ligase): weak evidence
- glpK (BSU09290), glycerol kinase: weak evidence
